Regulator: REB1
Species: Saccharomyces cerevisiae S288C
Database: Saccharomyces Genome Database
Regulator gene: YBR049C, DNA-binding protein REB1

Targets (1):
- ENO1 (YGR254W), phosphopyruvate hydratase ENO1
